RHEA:31579: 9,12-octadecadienoate 8-hydroperoxide 8R-isomerase

Enzyme classification: EC 5.4.4.5, 9,12-octadecadienoate 8-hydroperoxide 8R-isomerase
Equation: (8R,9Z,12Z)-8-hydroperoxyoctadeca-9,12-dienoate = (5S,8R,9Z,12Z)-5,8-dihydroxyoctadeca-9,12-dienoate
Left side:
- (8R,9Z,12Z)-8-hydroperoxyoctadeca-9,12-dienoate [8(R)-HPODE(1−)]: CHEBI:58659; formula C18H31O4, charge -1; SMILES CCCCC/C=C\C/C=C\[C@@H](CCCCCCC(=O)[O-])OO
Right side:
- (5S,8R,9Z,12Z)-5,8-dihydroxyoctadeca-9,12-dienoate [5(S),8(R)-DiHODE(1−)]: CHEBI:63217; formula C18H31O4, charge -1; SMILES CCCCC/C=C\C/C=C\[C@H](O)CC[C@@H](O)CCCC(=O)[O-]
Reaction SMILES (left to right): CCCCC/C=C\C/C=C\[C@@H](CCCCCCC(=O)[O-])OO>>CCCCC/C=C\C/C=C\[C@H](O)CC[C@@H](O)CCCC(=O)[O-]
Status: approved, chemically balanced.
Cross-references: KEGG R09905; MetaCyc RXN-12757

Enzymes curated in Swiss-Prot (4 proteins, 4 organisms):
- Aspergillus nidulans (Emericella nidulans): ppoA, Psi-producing oxygenase A (Q6RET3; experimental; PMID:19286665)
- Aspergillus fumigatus (strain ATCC MYA-4609 / CBS 101355 / FGSC A1100 / Af293) (Neosartorya fumigata): ppoA, Psi-producing oxygenase A (Q4WPX2)
- Aspergillus fumigatus (strain CBS 144.89 / FGSC A1163 / CEA10) (Neosartorya fumigata): ppoA, Psi-producing oxygenase A (B0Y6R2)
- Aspergillus nidulans (strain FGSC A4 / ATCC 38163 / CBS 112.46 / NRRL 194 / M139) (Emericella nidulans): ppoA, Psi-producing oxygenase A (G5EB19)

Literature: PMID:19286665, PMID:20045744, PMID:21130068
